EC 2.3.2.23: E2 ubiquitin-conjugating enzyme (BRENDA) (part 3 of 5)
Reaction: S-ubiquitinyl-[E1 ubiquitin-activating enzyme]-L-cysteine + [E2 ubiquitin-conjugating enzyme]-L-cysteine = [E1 ubiquitin-activating enzyme]-L-cysteine + S-ubiquitinyl-[E2 ubiquitin-conjugating enzyme]-L-cysteine
Function in Homo sapiens: physiological function (humans have about 40 E2s that are involved in the transfer of Ub or Ub-like (Ubl) proteins (e.g. SUMO and NEDD8). Although the majority of E2s are only twice the size of Ub, this remarkable family of enzymes performs a variety of functional roles. Ube2J2 attaches Ub to the major histocompatibility complex via hydroxyl groups (serine/threonine) in collaboration with a viral RING E3 ligase. Ube2J2 ubiquitylation products are sensitive to treatment with strong base, which hydrolyzes oxyesters but not amide bonds) [Stewart 2016]; physiological function (humans have about 40 E2s that are involved in the transfer of Ub or Ub-like (Ubl) proteins (e.g. SUMO and NEDD8). Although the majority of E2s are only twice the size of Ub, this remarkable family of enzymes performs a variety of functional roles. Ube2L3 plays in cell cycle regulation. Ube2L3 (UbcH7), the E2 used in many structural studies with RING-type E3s, is not reactive towards lysine and only exhibits reactivity towards cysteine. The implication is that Ube2L3, although it binds to many RING domains, is only functional as an E2 with HECT-type E3s. RBRs, such as Parkin and HHARI, have RING domains, but also contain a conserved cysteine residue that forms an obligatory E3-Ub intermediate. Thus, RBRs are functional hybrids that exploit elements found in both RING and HECT E3s) [Stewart 2016]; physiological function (humans have about 40 E2s that are involved in the transfer of Ub or Ub-like (Ubl) proteins (e.g. SUMO and NEDD8). Although the majority of E2s are only twice the size of Ub, this remarkable family of enzymes performs a variety of functional roles. Ube2R1 is the cognate E2 of SCF E3 ligases) [Stewart 2016]; physiological function (humans have about 40 E2s that are involved in the transfer of Ub or Ub-like (Ubl) proteins (e.g. SUMO and NEDD8). Although the majority of E2s are only twice the size of Ub, this remarkable family of enzymes performs a variety of functional roles. Ube2S is the dedicated E2 for the multi-subunit APC/C E3 that regulates cell cycle progression. On its own, Ube2S-Ub populates closed states to a considerable extent and can catalyze formation of free polyUb chains in the absence of an E3. Two non-RING subunits, Apc2 and Apc4, contribute to Ube2S activation in a mechanism that may involve the C-terminal helix of the Ube2S UBC domain) [Stewart 2016]; physiological function (humans have about 40 E2s that are involved in the transfer of Ub or Ub-like (Ubl) proteins (e.g. SUMO and NEDD8). Although the majority of E2s are only twice the size of Ub, this remarkable family of enzymes performs a variety of functional roles. Ube2T, the E2 involved in the Fanconi Anemia DNA repair pathway and specific for E3 ligase FANCL, transfers Ub to a lysine near its active site and two lysines located in its C-terminal extension. Ubiquitylated Ube2T has been observed in vitro and in cells, and its production is enhanced by the E3, FANCL. Unlike Ubc7 autoubiquitylation, (multi)-monoubiquitylated Ube2T does not signal for its degradation, but has decreased Ub transfer activity in vitro) [Stewart 2016]
Function in Homo sapiens: physiological function (humans have about 40 E2s that are involved in the transfer of Ub or Ub-like (Ubl) proteins (e.g. SUMO and NEDD8). Although the majority of E2s are only twice the size of Ub, this remarkable family of enzymes performs a variety of functional roles. Ube2W (EC 2.3.2.25) can serve as the template for chain building by Ube2N and Ube2K) [Stewart 2016]; physiological function (humans have about 40 E2s that are involved in the transfer of Ub or Ub-like (Ubl) proteins (e.g., SUMO and NEDD8). Although the majority of E2s are only twice the size of Ub, this remarkable family of enzymes performs a variety of functional roles. Enzyme Ube2D2 is a promiscuous lysine- and cysteine-reactive E2. OTUB1 DUB activity is enhanced by interaction with free E2s. Binding of Ube2D2 stabilizes the disordered OTUB1 N-terminus in an alpha-helical conformation, which completes the binding site for K48-linked diUb. The E2-mediated conformational change decreases the Km of OTUB1 for diUb by over 35fold, thereby enhancing the rate of OTUB1-dependent polyUb degradation. The E2 acting as an effector protein to stimulate enzyme (DUB) activity) [Stewart 2016]; physiological function (humans have about 40 E2s that are involved in the transfer of Ub or Ub-like (Ubl) proteins (e.g., SUMO and NEDD8). Although the majority of E2s are only twice the size of Ub, this remarkable family of enzymes performs a variety of functional roles. UBE2B functions in DNA damage repair. The chain-building activity of other E2s is enhanced by Ub backside binding as well. The interaction is critical for the E3-independent ability of Ube2B to build K11-linked polyUb chains. PCNA is monoubiquitylated by the Ube2A/B (Rad6) E2s and the RING E3 Rad18 during postreplicative DNA damage repair) [Stewart 2016]; malfunction (without this enzyme, the clearance of ruptured lysosomes is compromised not only upon lysosomal damage but also under normal conditions, revealing its adaptive and constitutive functions. Depletion of the E2 enzyme UBE2QL1 successfully inhibits damage-induced lysosomal ubiquitination. UBE2QL1 depletion affection is greater for K48-linked ubiquitination (K48-Ub) than K63-linked ubiquitination (K63-Ub)) [Mizushima 2019]; metabolism (the enzyme is involved in lysophagy induced by lysosomal membrane rupture, pathway overview) [Mizushima 2019]; physiological function (although damaged lysosomes with ruptured membranes can be repaired, these dangerous organelles are also selectively eliminated by autophagic degradation termed lysophagy. This process is initiated by ubiquitination of lysosomal proteins. The E2 enzyme UBE2QL1 catalyzes ubiquitination of damaged lysosomes. UBE2QL1-mediated ubiquitination of lysosomal proteins is crucial for lysophagy following various types of lysosomal damage. L-leucyl-L-leucine methyl ester (LLOMe) treatment induces both ubiquitin K48- and K63-linked ubiquitination through damage of lysosomal membranes. UBE2QL1 has a constitutive housekeeping role in lysosomal homeostasis. UBE2QL1-dependent ubiquitination recruits VCP and SQSTM1 and induces autophagosome formation. Identification of lysosomal membrane proteins, including LIMP2, NPC1, LAMP1, and LAMP2, as potential targets of ubiquitination. UBE2QL1 itself might recognize membrane pores of damaged lysosomes or it might be recruited by an E3 enzyme) [Mizushima 2019]
Function in Homo sapiens: evolution (UBE2Z is a 354-residue-long atypical ubiquitin conjugating enzyme comprising about 100-residue long N- and C-terminal extensions on top of the conserved core UBC domain, classifying it as a class IV E2 enzyme) [Schelpe 2016]; the structure of UBE2Z enzyme provides functional insight into specificity in the FAT10 protein conjugation machinery. UBE2Z is specific for E1-like ubiquitin-activating enzyme UBA6. UBE2Z N-terminal extension and loop LB are essential for selectivity toward UBA6 [Schelpe 2016]; physiological function (UBE2Z is a selective E2 enzyme, functioning in ubiquitination only with E1-like ubiquitin-activating enzyme UBA6) [Schelpe 2016]; malfunction (knocking down ubiquitin-conjugating enzyme E2 D1 (Ube2D1) impairs March-I ubiquitination, increased March-I expression, and enhanced March-I-dependent down-regulation of MHC-II proteins) [Lei 2018]; metabolism (March-I is ubiquitinated and degraded in the endocytic pathway involving enzyme UBE2D2) [Lei 2018]; physiological function (ubiquitin-conjugating enzyme E2 D1 (Ube2D1) mediates lysine-independent ubiquitination of the E3 ubiquitin ligase March-I, which contributes to March-I turnover. March-I is a membrane-bound E3 ubiquitin ligase belonging to the membrane-associated RING-CH (March) family. March-I ubiquitinates and downregulates the expression of major histocompatibility complex (MHC) class II and cluster of differentiation 86 (CD86) in antigen-presenting cells. Molecular mechanism regulating March-I ubiquitination, overview. March-I is not ubiquinated on a lysine residue. March-I E3 ligase activity is not required for its ubiquitination and does not regulate March-I protein expression. March-I does not undergo autoubiquitination. Ube2D1 together with another E3 ubiquitin ligase regulates March-I expression. March-I is oligo-ubiquitinated and undergoes proteolytic degradation) [Lei 2018]; malfunction (UBE2J2 depletion increases TRC8 expression levels in the presence of US2, and in this way, enhances US2-mediated HLA-I downregulation) [van de Weijer 2017]; metabolism (misfolded endoplasmic reticulum (ER) proteins are dislocated towards the cytosol and degraded by the ubiquitin-proteasome system in a process called ER-associated protein degradation (ERAD). During infection with human cytomegalovirus (HCMV), the viral US2 protein targets HLA class I molecules (HLA-I) for degradation via ERAD to avoid elimination by the immune system. US2-mediated degradation of HLA-I serves as a paradigm of ERAD and has facilitated the identification of TRC8 (also known as RNF139) as an E3 ubiquitin ligase. Identification of multiple E2 enzymes that are involved in the US2-mediated HLA-I downregulation process, of which UBE2G2 is crucial for the degradation of various immunoreceptors. UBE2G2 affects US2-mediated degradation of HLA-I) [van de Weijer 2017]
Function in Homo sapiens: metabolism (misfolded endoplasmic reticulum (ER) proteins are dislocated towards the cytosol and degraded by the ubiquitin-proteasome system in a process called ER-associated protein degradation (ERAD). During infection with human cytomegalovirus (HCMV), the viral US2 protein targets HLA class I molecules (HLA-I) for degradation via ERAD to avoid elimination by the immune system. US2-mediated degradation of HLA-I serves as a paradigm of ERAD and has facilitated the identification of TRC8 (also known as RNF139) as an E3 ubiquitin ligase. Identification of multiple E2 enzymes that are involved in the US2-mediated HLA-I downregulation process. UBE2D3 affects US2-mediated degradation of HLA-I) [van de Weijer 2017]; metabolism (misfolded endoplasmic reticulum (ER) proteins are dislocated towards the cytosol and degraded by the ubiquitin-proteasome system in a process called ER-associated protein degradation (ERAD). During infection with human cytomegalovirus (HCMV), the viral US2 protein targets HLA class I molecules (HLA-I) for degradation via ERAD to avoid elimination by the immune system. US2-mediated degradation of HLA-I serves as a paradigm of ERAD and has facilitated the identification of TRC8 (also known as RNF139) as an E3 ubiquitin ligase. Identification of multiple E2 enzymes that are involved in the US2-mediated HLA-I downregulation process. UBE2J2 counteracts US2-mediated HLA-I downregulation, UBE2J2 counteracts US2-induced ERAD by downregulating TRC8 expression) [van de Weijer 2017]; physiological function (the E2 ubiquitin-conjugating enzyme UBE2G2 is broadly involved in regulating the downregulation of immunoreceptors targeted by HCMV US2. The E2 ubiquitin conjugating enzyme UBE2G2 to be essential for US2-mediated HLA-I downregulation) [van de Weijer 2017]; physiological function (the E2 ubiquitin-conjugating enzyme UBE2J2 is broadly involved in regulating the downregulation of immunoreceptors targeted by HCMV US2) [van de Weijer 2017]; metabolism (Ube2T is the E2 ubiquitin-conjugating enzyme of the Fanconi anemia DNA repair pathway) [Morreale 2017]; the catalytic cysteine is C86 [Morreale 2017]; physiological function (Ube2T is the E2 ubiquitin-conjugating enzyme of the Fanconi anemia DNA repair pathway. Together with FANCL (the E3 ligase), Ube2T catalyzes the monoubiquitination of the heterodimeric FANCI/FANCD2 complex, which is the key signaling event to activate the FA pathway for DNA repair) [Morreale 2017]; construction of initial Ube2R1-Rbx1 models, Rbx1 (PDB ID 2LGV) and Ube2R1 (PDB ID 4MDK) are aligned to the respective components from the Ube2G2/Rnf45 cocrystal structure (PDB ID 2LXP) and energy is minimized with Rosetta algorithms relax and fixbb. Next, an initial conformation for the acidic loop (residues 97 to 115) is built onto the top-scoring Ube2R1-Rbx1 model using the CCD algorithm with fragments derived from the Ube2R1 amino acid sequence. This model of the Ube2R1-Rbx1 complex is used to create initial models of the Ube2R1-donor ubiquitin/acceptor ubiquitin-Rbx1 complex using the UBQ_E2_thioester protocol, which allows the user to sequentially model the orientation of the thioesterified donor ubiquitin and the approach of an acceptor ubiquitin and to perform standard loop modeling on the acidic loop. The acceptor ubiquitin is based on an apo structure (PDB ID 1UBQ). To generate models consistent with the crystallized orientation of donor ubiquitin, a constraint was implemented between Leu129 on Ube2R1 and both Ile44 and Val70 on the donor ubiquitin. Using this procedure, 4000 theoretical models of Ube2R1-donor ubiquitin/acceptor ubiquitin-Rbx1 are generated yielding 286 low-scoring models. Refining the acceptor ubiquitin and acidic loop. Ube2R1 structural modeling, overview. Molecular modeling of the Ube2R1-donor ubiquitin/acceptor ubiquitin-Rbx1 complex results in 14 distinct clusters of the Ube2R1-acceptor ubiquitin conformation [Hill 2016]
Function in Homo sapiens: active site gate dynamics modulate the catalytic activity of the ubiquitination enzyme E2-25K. NMR study of purified recombinant detagged wild-type and mutant enzymes, analysis of enzyme structure and E2-25K-ubiquitin interaction, overview. Molecular dynamics simulations for E2-25K and the Q126L/D127G active site gate mutants [Rout 2018]; evolution (ubiquitin-conjugating enzyme E2T (UBE2T) is a member of the E2 family that mediates the ubiquitin-proteasome system and regulates gene expression) [Yu 2016]; malfunction (UBE2T downregulation induces gastric cancer cell cycle arrest) [Yu 2016]; physiological function (enzyme UBE2T promotes cell proliferation and inhibits cell cycle arrest. In addition, UBE2T modulates cell mobility by inducing epithelial-mesenchymal transition. UBE2T plays an important role in the tumorigenesis of gastric cancer, it promotes tumor cell growth and metastasis. UBE2T has been reported to be recruited independently to regulate FANCD2 monoubiquitination and participates in the Fanconi anemia pathway together with FANCD2) [Yu 2016]; UbcH5 selects substrate lysine residues independent of the E3 ubiquitin ligase C-terminus of Hsc70 interacting protein CHIP. CHIP participates in lysine selection by fine-tuning the subset of substrate lysines that are ubiquitinated. Residue lysine 128 near the C-terminus of UbcH5 is critical for the efficient ubiquitin transfer by UbcH5 in both the presence and absence of CHIP [Kanack 2020]; physiological function (after UBE2C knockdown, the proliferation of thyroid carcinoma cells is inhibited and apoptosis is increased. The migration and invasion of of thyroid carcinoma cells is enhanced upon UBE2C knockdown , and the expressions of migration-related proteins is upregulated. UBE2C knockdown increases the resistance of UBE2C knockdown cells to sorafenib) [Xiang 2022]; ubiquitination by E3 ligases CHIP and E4B is mediated via different E2 enzymes. The U-box domains of E3s determine the E2 recruitment, while the substrate determines the E2 selectivity [Jin 2024]; physiological function (depletion of either UBE2D1 or UBE2D2 in endothelial cells causes a rise in steady-state VEGFR2 levels, whioch impacts on VEGF-A-stimulated signalling, with increased activation of canonical MAPK, phospholipase Cgamma1 and Akt pathways. VEGFR2 recycling to the plasma membrane is increased upon reduction in UBE2D levels. Depletion of either UBE2D1 or UBE2D2 stimulates endothelial tubulogenesis) [Critchley 2023]
Function in Homo sapiens: physiological function (in UBE2S short hairpin RNA (shUBE2S) treated melanoma cells, proliferation of melanoma cells is inhibited, apoptosis is increased, and cell cycle is arrested in G1/S. 247 genes and 265 genes are upregulated and downregulated, respectively. These genes are mainly involved in immune reactions, apoptosis, DNA damage repair, and cell movement. Expression of epithelial to mesenchymal transitionerelated proteins is significantly suppressed, and tumor growth is also suppressed in shUBE2S BALB/C nude mice) [Wang 2021]; malfunction (isoform UBE2J1 is responsible for androgen receptor ubiquitination and eventual degradation. The absence of UBE2J1, found in 5-15% of prostate cancer patients, results in disrupted androgen receptor ubiquitination and degradation, leading to an accumulation of androgen receptor proteins and promoting resistance to anti-androgen treatments. Reestablishing androgen receptor degradation inhibits the proliferation of antiandrogen-resistant prostate cancer tumors) [Rodriguez Tirado 2024]; physiological function (isoform UBE2J1 is responsible for androgen receptor ubiquitination and eventual degradation. The absence of UBE2J1 results in disrupted androgen receptor ubiquitination and degradation, leading to an accumulation of androgen receptor proteins) [Rodriguez Tirado 2024]; malfunction (overexpression of UBE2T significantly promotes pancreatic cancer cell proliferation, migration and invasion. UBE2T downregulation results in the inhibition of pancreatic cancer cell proliferation, migration and invasion) [Zheng 2020]
Expression in Homo sapiens: the majority of E2s are expressed ubiquitously [van Wijk 2010]; up-regulated (Ube2L3 undergoes transcriptional regulation in response to aryl hydrocarbon receptor (AHR) signaling. The resulting increase in Ube2L3 levels leads to degradation of cell cycle control proteins, identifying a connection between AHR signaling and the previously established role that Ube2L3 plays in cell cycle regulation) [Stewart 2016]; UBE2C is overexpressed in thyroid carcinoma and it correlates with cancer cell growth [Xiang 2022]; up-regulated (expression is increased in glioblastoma cells) [Xu 2025]; up-regulated (UBE2S is overexpressed in malignant melanoma cells and tissues, and UBE2S expression is significantly different between tumor node metastasis staging T4 and T1/T2/T3) [Wang 2021]; up-regulated (UbcH5c is overexpressed and associated with a poor prognosis in pancreatic cancer) [Qi 2022]; up-regulated (expression of UBE2T is increased in human pancreatic cancer tissues and pancreatic cancer cells) [Zheng 2020]
Localisation in Homo sapiens: many E2 enzymes are found both in the nucleus and in the cytoplasm. Some E2 enzymes are exclusively restructed to specific compartments [van Wijk 2010]; cytosol [Mizushima 2019]; lysosome (damaged) [Mizushima 2019]; enzyme UBE2QL1 is diffusely present in the cytosol in untreated cells and translocates to damaged lysosomes [Mizushima 2019]
Source tissue in Homo sapiens: SW-60 cell (colon carcinoma cell) [Pelzer 2007]; testis (most abundant expression) [Pelzer 2007]; HEK-293T cell [Plafker 2010, Tan 2019, Jin 2024]; HeLa cell [Plafker 2010, Fiesel 2014, Mizushima 2019, Lei 2018]; most E2 enzymes have been identified in a wide variety of tissues and cell types [van Wijk 2010]; HEK-293 cell [Fiesel 2014]; erythrocyte [Goodman 2015]; HAP-1 cell [Tan 2019]; Hep-G2 cell [Tan 2019]; HONE-1 cell [Hsu 2018]; nasopharyngeal carcinoma cell [Hsu 2018]; NPC-TW01 cell [Hsu 2018]; B-lymphocyte [Lei 2018]; promonocytic leukemia cell line [van de Weijer 2017]; U-937 cell [van de Weijer 2017]; carcinoma cell (Ube2T is overexpressed in several cancers) [Morreale 2017]; AGS cell [Yu 2016]; BGC-823 cell [Yu 2016]; gastric cancer cell (quantitative real-time PCR enzyme expression analysis in gastric cancer cell lines, overview) [Yu 2016]; HGC-27 cell [Yu 2016]; KATO-III cell [Yu 2016]; MGC-803 cell [Yu 2016]; MKN-45 cell [Yu 2016]; SGC-7901 cell [Yu 2016]; SNU-1 cell [Yu 2016]; SNU-16 cell [Yu 2016]; A-375 cell [Wang 2021]; MUM-2B cell [Wang 2021]; SK-MEL-28 cell [Wang 2021]; prostate gland [Rodriguez Tirado 2024]
Post-translational modification in Homo sapiens: sumoylation (conjugation of the small ubiquitin-like modifier (SUMO) to protein substrates is an important disease-associated posttranslational modification. The E2 enzyme Ubc9 is sumoylated) [Hewitt 2016]; sumoylation (SUMO modification of an E2 occurs on the polyUb chain-building E2, Ube2K. Like Ube2I, the site of modification is on helix alpha1, but on a residue in the E1 and E3 binding interface, consistent with the decreased activity observed in vitro) [Stewart 2016]
Variants in Homo sapiens: C136F (mutation results in constitutive binding of UbcM2 to transcription factor Nrf2 and an increased half-life of the transcription factor in vivo) [Plafker 2010]; DELTA946 (truncation of the Uba3 carboxyl-terminal beta-grasp domain, no effect on cognate Ubc12 thiolester formation) [Tokgoez 2012]; R13A/K14A (mutations in Ubc9 disrupt the interaction with SUMO-1 but do not completely abolish the interaction with E1 enzyme. Mutant displays a significantly reduced efficiency in the transfer of SUMO-1 from E1 to Ubc9, its ability to recognize substrate and transfer SUMO-1 from Ubc9 to the target protein is unaffected) [Tatham 2003]; R17A/K18A (mutations in Ubc9 disrupt the interaction with SUMO-1 but do not completely abolish the interaction with E1 enzyme. Mutant displays a significantly reduced efficiency in the transfer of SUMO-1 from E1 to Ubc9, its ability to recognize substrate and transfer SUMO-1 from Ubc9 to the target protein is unaffected) [Tatham 2003]; K86V (during transfer of ubiquitin to the final substrate or E3 ligase, reaction of EC 2.3.2.27, mutant shows increased polyubiquitin chain building activity with ubiquitin mutant K48R) [Nguyen 2014]; N80Q (during transfer of ubiquitin to the final substrate or E3 ligase, reaction of EC 2.3.2.27, mutant shows increased polyubiquitin chain building activity with ubiquitin mutant K48R) [Nguyen 2014]; P79A (during transfer of ubiquitin to the final substrate or E3 ligase, reaction of EC 2.3.2.27, mutant shows a much reduced capacity to ubiquitylate RING-E3 enzyme RNF25) [Nguyen 2014]; R94Q/L98M (during transfer of ubiquitin to the final substrate or E3 ligase, reaction of EC 2.3.2.27, mutant shows increased polyubiquitin chain building activity with ubiquitin mutant K48R) [Nguyen 2014]; K323R (mutation in site of auto-FAT10ylation. Mutation does not abolish auto-FAT10ylation of USE1, but every other lysine can instead be modified with FAT10) [Aichem 2014]; C93S (sumoylatzion-defective mutant) [Yokota 2007]; C94S (site-directed mutagenesis, a catalytically inactive mutant) [Tan 2019]; enzyme knockout by UBE2J2 siRNA in Hep-G2 cells. HEK293T cells lacking the E2 ubiquitin-conjugating enzymes UBE2J1, UBE2J2, and UBE2G2 are generated using a limited CRISPR/Cas9-based library. Hap1 cells lacking UBE2J2 are generated by CRISPR/Cas9-mediated genome editing [Tan 2019]; HEK293T cells lacking the E2 ubiquitin-conjugating enzymes UBE2J1, UBE2J2 and UBE2G2 are generated using a limited CRISPR/Cas9-based library [Tan 2019]
Variants in Homo sapiens: HEK293T cells lacking the E2 ubiquitin-conjugating enzymes UBE2J1, UBE2J2, and UBE2G2 are generated using a limited CRISPR/Cas9-based library [Tan 2019]; DNA damage-induced foci of E2 ubiquitin-conjugating enzyme are detectable upon co-transfection with an interacting E3 ubiquitin ligase [Wang 2016]; A157C (a naturally occuring mutation involved in the Fanconi anaemia syndrome) [Alpi 2016]; genome analysis for patient PNGS-252 revealed a maternal c.4C>G missense alteration resulting in the Gln2Glu amino acid substitution and a paternal 23 kb deletion across the UBE2T locus. The Gln2 residue in helix1 of UBE2T is not an integral part of the UBE2T-FANCL interaction surface [Alpi 2016]; Q2E (a naturally occuring mutation involved in the Fanconi anaemia syndrome) [Alpi 2016]; Q37R (a naturally occuring mutation involved in the Fanconi anaemia syndrome) [Alpi 2016]; enzyme UBE2B knockout, HONE-1 and TW01 cells are transfected specific UBE2B siRNA [Hsu 2018]; generation of UBE2QL1-knockdown cells [Mizushima 2019]; generation of deletion mutants UBE2ZDELTALB and UBE2ZDELTANter [Schelpe 2016]; Ube2D1 enzyme knockdown by specific shRNA. Treatment of HeLa cells with Ube2D1 shRNA results in a over 90% reduction in Ube2D1 protein and a 3fold increase in March-I expression, as determined by quantitative immunoblot analysis. The increase in March-I protein expression in Ube2D1 knockdown cells is correlated precisely with reduced ubiquitination of March-I [Lei 2018]; lentiviral CRISPR/Cas9 library targeting of all known human E2 enzymes is used to assess their involvement in US2-mediated HLA-I downregulation. CRISPR gRNAs targeting UBE2D3 induce rescue of eGFP-HLA-A2 expression in US2-expressing cell. The anti-UBE2D3 gRNAs also increase the levels of endogenous HLA-A3 in these US2-expressing cells [van de Weijer 2017]; lentiviral CRISPR/Cas9 library targeting of all known human E2 enzymes is used to assess their involvement in US2-mediated HLA-I downregulation. Generation of a UBE2G2-null cell line. CRISPR gRNAs targeting UBE2G2 induce rescue of eGFP-HLA-A2 expression in US2-expressing cell. Expression of gRNAs targeting UBE2G2 induce the strongest rescue of eGFP-HLA-A2. The anti-UBE2G2 gRNAs also increase the levels of endogenous HLA-A3 in these US2-expressing cells. By contrast, targeting the UBE2G2 homologue UBE2G1 with CRISPR gRNAs does not affect eGFP-HLA-A2 expressions. Removal of UBE2G2 in causes a growth defect, but is not lethal. HLA-I levels are increased in UBE2G2-null cells compared to control cells, and US2 protein levels are increased, likely due to the stabilization of the US2 ERAD complex in the absence of UBE2G2 [van de Weijer 2017]
Variants in Homo sapiens: lentiviral CRISPR/Cas9 library targeting of all known human E2 enzymes is used to assess their involvement in US2-mediated HLA-I downregulation. Generation of a UBE2J2-null cell line. The strong increase inHLA-I degradation upon UBE2J2 knockout is not caused by increased US2 levels. UBE2J2 depletion increases TRC8 expression levels in the presence of US2, and in this way, enhances US2-mediated HLA-I downregulation [van de Weijer 2017]; D102K (site-directed mutagenesis, analysis of ubiquitin specificity and reaction kinetics compared to wild-type) [Hill 2016]; D103K (site-directed mutagenesis, analysis of ubiquitin specificity and reaction kinetics compared to wild-type) [Hill 2016]; D143A (site-directed mutagenesis, analysis of ubiquitin specificity and reaction kinetics compared to wild-type) [Hill 2016]; D143K (site-directed mutagenesis, analysis of ubiquitin specificity and reaction kinetics compared to wild-type) [Hill 2016]; D143R (site-directed mutagenesis, analysis of ubiquitin specificity and reaction kinetics compared to wild-type) [Hill 2016]; D91K (site-directed mutagenesis, analysis of ubiquitin specificity and reaction kinetics compared to wild-type) [Hill 2016]; D127G (site-directed mutagenesis) [Rout 2018]; molecular dynamics simulations for E2-25K and the Q126L/D127G active site gate mutants [Rout 2018]; Q126A (site-directed mutagenesis) [Rout 2018]; Q126G (site-directed mutagenesis) [Rout 2018]; Q126I (site-directed mutagenesis) [Rout 2018]; Q126L (site-directed mutagenesis) [Rout 2018]; Q126V (site-directed mutagenesis) [Rout 2018]; knockdown of enzyme UBE2T by specific siRNA in BGC-823 cells and HTB-103 cells can induce G1/S phase arrest in gastric cancer cells, which in turn contributes to the stimulating growth properties of gastric cancer cells. Overexpression of UBE2T in AGS cells and CRL-5974 cells. Phenotypes, overview [Yu 2016]; S22R (mutation disrupts backside ubiquitin binding) [McAlpine 2024]; V30K/D67K/C91K (dimerization mutant, the active site is additionally replaced with lysine) [Kiss 2023]

References:
[Pelzer 2007] Pelzer, C.; Kassner, I.; Matentzoglu, K.; Singh, R.K.; Wollscheid, H.P.; Scheffner, M.; Schmidtke, G.; Groettrup, M. UBE1L2, a novel E1 enzyme specific for ubiquitin (2007), J. Biol. Chem., 282, 23010-23014.
[Plafker 2010] Plafker, K.S.; Nguyen, L.; Barneche, M.; Mirza, S.; Crawford, D.; Plafker, S.M. The ubiquitin-conjugating enzyme UbcM2 can regulate the stability and activity of the antioxidant transcription factor Nrf2 (2010), J. Biol. Chem., 285, 23064-23074.
[van Wijk 2010] van Wijk, S.J.; Timmers, H.T. The family of ubiquitin-conjugating enzymes (E2s):deciding between life and death of proteins (2010), FASEB J., 24, 981-93.
[Tokgoez 2012] Tokgoez, Z.; Siepmann, T.J.; Streich, F.; Kumar, B.; Klein, J.M.; Haas, A.L. E1-E2 interactions in ubiquitin and Nedd8 ligation pathways (2012), J. Biol. Chem., 287, 311-321.
[Tatham 2003] Tatham, M.; Kim, S.; Yu, B.; Jaffray, E.; Song, J.; Zheng, J.; Rodriguez, M.; Hay, R.; Chen, Y. Role of an N-terminal site of Ubc9 in SUMO-1, -2, and -3 binding and conjugation (2003), Biochemistry, 42, 9959-9969.
[Nguyen 2014] Nguyen, L.; Plafker, K.S.; Starnes, A.; Cook, M.; Klevit, R.E.; Plafker, S.M. The ubiquitin-conjugating enzyme, UbcM2, is restricted to monoubiquitylation by a two-fold mechanism that involves backside residues of E2 and Lys48 of ubiquitin (2014), Biochemistry, 53, 4004-4014.
[Aichem 2014] Aichem, A.; Catone, N.; Groettrup, M. Investigations into the auto-FAT10ylation of the bispecific E2 conjugating enzyme UBA6-specific E2 enzyme 1 (2014), FEBS J., 281, 1848-1859.
[Yokota 2007] Yokota, K.; Shibata, H.; Kurihara, I.; Kobayashi, S.; Suda, N.; Murai-Takeda, A.; Saito, I.; Kitagawa, H.; Kato, S.; Saruta, T.; Itoh, H. Coactivation of the N-terminal transactivation of mineralocorticoid receptor by Ubc9 (2007), J. Biol. Chem., 282, 1998-2010.
[Fiesel 2014] Fiesel, F.; Moussaud-Lamodiere, E.; Ando, M.; Springer, W. A specific subset of E2 ubiquitin-conjugating enzymes regulate Parkin activation and mitophagy differently (2014), J. Cell Sci., 127, 3488-3504.
[Goodman 2015] Goodman, S.; Petrofes Chapa, R.; Zimmer, W. Spectrin's chimeric E2/E3 enzymatic activity (2015), Exp. Biol. Med., 240, 1039-1049.
[Hewitt 2016] Hewitt, W.M.; Lountos, G.T.; Zlotkowski, K.; Dahlhauser, S.D.; Saunders, L.B.; Needle, D.; Tropea, J.E.; Zhan, C.; Wei, G.; Ma, B.; Nussinov, R.; Waugh, D.S.; Schneekloth, J.S. Insights into the allosteric inhibition of the SUMO E2 enzyme Ubc9 (2016), Angew. Chem. Int. Ed. Engl., 55, 5703-5707 .
[Tan 2019] Tan, J.M.E.; Cook, E.C.L.; van den Berg, M.; Scheij, S.; Zelcer, N.; Loregger, A. Differential use of E2 ubiquitin conjugating enzymes for regulated degradation of the rate-limiting enzymes HMGCR and SQLE in cholesterol biosynthesis (2019), Atherosclerosis, 281, 137-142 .
[Wang 2016] Wang, D.; Tian, Y.; Wei, D.; Jing, Y.; Niu, H.; Xie, K.; Song, Y. DNA damage-induced foci of E2 ubiquitin-conjugating enzyme are detectable upon co-transfection with an interacting E3 ubiquitin ligase (2016), Biochem. Genet., 54, 147-157 .
[Alpi 2016] Alpi, A.F.; Chaugule, V.; Walden, H. Mechanism and disease association of E2-conjugating enzymes lessons from UBE2T and UBE2L3 (2016), Biochem. J., 473, 3401-3419 .
[Hsu 2018] Hsu, S.H.; Chen, S.H.; Kuo, C.C.; Chang, J.Y. Ubiquitin-conjugating enzyme E2 B regulates the ubiquitination of O6-methylguanine-DNA methyltransferase and BCNU sensitivity in human nasopharyngeal carcinoma cells (2018), Biochem. Pharmacol., 158, 327-338 .
[Stewart 2016] Stewart, M.D.; Ritterhoff, T.; Klevit, R.E.; Brzovic, P.S. E2 enzymes more than just middle men (2016), Cell Res., 26, 423-440 .
[Mizushima 2019] Mizushima, N. The ubiquitin E2 enzyme UBE2QL1 mediates lysophagy (2019), EMBO Rep., 20, e49104 .
[Schelpe 2016] Schelpe, J.; Monte, D.; Dewitte, F.; Sixma, T.; Rucktooa, P. Structure of UBE2Z enzyme provides functional insight into specificity in the FAT10 protein conjugation machinery (2016), J. Biol. Chem., 291, 630-639 .
[Lei 2018] Lei, L.; Bandola-Simon, J.; Roche, P.A. Ubiquitin-conjugating enzyme E2 D1 (Ube2D1) mediates lysine-independent ubiquitination of the E3 ubiquitin ligase March-I (2018), J. Biol. Chem., 293, 3904-3912 .
[van de Weijer 2017] van de Weijer, M.L.; Schuren, A.B.C.; van den Boomen, D.J.H.; Mulder, A.; Claas, F.H.J.; Lehner, P.J.; Lebbink, R.J.; Wiertz, E.J.H.J. Multiple E2 ubiquitin-conjugating enzymes regulate human cytomegalovirus US2-mediated immunoreceptor downregulation (2017), J. Cell Sci., 130, 2883-2892 .
[Morreale 2017] Morreale, F.E.; Bortoluzzi, A.; Chaugule, V.K.; Arkinson, C.; Walden, H.; Ciulli, A. Allosteric targeting of the Fanconi anemia ubiquitin-conjugating enzyme Ube2T by fragment screening (2017), J. Med. Chem., 60, 4093-4098 .
[Hill 2016] Hill, S.; Harrison, J.S.; Lewis, S.M.; Kuhlman, B.; Kleiger, G. Mechanism of lysine 48 selectivity during polyubiquitin chain formation by the Ube2R1/2 ubiquitin-conjugating enzyme (2016), Mol. Cell. Biol., 36, 1720-1732 .
[Rout 2018] Rout, M.K.; Lee, B.L.; Lin, A.; Xiao, W.; Spyracopoulos, L. Active site gate dynamics modulate the catalytic activity of the ubiquitination enzyme E2-25K (2018), Sci. Rep., 8, 7002 .
[Yu 2016] Yu, H.; Xiang, P.; Pan, Q.; Huang, Y.; Xie, N.; Zhu, W. Ubiquitin-conjugating enzyme E2T is an independent prognostic factor and promotes gastric cancer progression (2016), Tumour Biol., 37, 11723-11732 .
[Kanack 2020] Kanack, A.; Vittal, V.; Haver, H.; Keppel, T.; Gundry, R.L.; Klevit, R.E.; Scaglione, K.M. UbcH5 interacts with substrates to participate in lysine selection with the E3 ubiquitin ligase CHIP (2020), Biochemistry, 59, 2078-2088.
[Xiang 2022] Xiang, C.; Yan, H.C. Ubiquitin conjugating enzyme E2°C (UBE2C) may play a dual role involved in the progression of thyroid carcinoma (2022), Cell Death Discov., 8, 130.
[McAlpine 2024] McAlpine, J.M.R.B.; Zhu, J.; Pudjihartono, N.; Teyra, J.; Currie, M.J.; Tillett, Z.D.; Dobson, R.C.J.; Sidhu, S.S.; Day, C.L.; Middleton, A.J. Structural and biophysical characterisation of ubiquitin variants that inhibit the ubiquitin conjugating enzyme Ube2d2 (2024), FEBS J., 291, 5305-5321.
[Jin 2024] Jin, B.; Li, B.; Qu, J.; Sun, Y.; Wang, M.; Yang, C.; Fan, Y.; Wang, Y.; Xu, P.; Sun, H.; Jiang, B.; Zhao, B. Recruitment of ubiquitin E2 enzymes is determined jointly by the U-box domains and substrates of E3 ligases (2024), FEBS Lett., 598, 702-715.
[Xu 2025] Xu, L.; Wang, B.; Gang, Z.; Han, Z.; Wang, A.; Liu, Q.; Liu, H.; Wei, S.; Lin, Z.; Xie, C.; Hu, L. Ubiquitin-conjugating enzyme E2S decreases the sensitivity of glioblastoma cells to temozolomide by upregulating PGAM1 via the interaction with OTUB2 (2025), Int. J. Biol. Macromol., 302, 140583.
[Critchley 2023] Critchley, W.R.; Smith, G.A.; Zachary, I.C.; Harrison, M.A.; Ponnambalam, S. The E2 ubiquitin-conjugating enzymes UBE2D1 and UBE2D2 regulate VEGFR2 dynamics and endothelial function (2023), J. Cell Sci., 136, jcs260657.
[Wang 2021] Wang, P.; Li, Y.; Ma, Y.; Zhang, X.; Li, Z.; Yu, W.; Zhu, M.; Wang, J.; Xu, Y.; Xu, A. Comprehensive investigation into the role of ubiquitin-conjugating enzyme E2S in melanoma development (2021), J. Invest. Dermatol., 141, 374-384.
[Qi 2022] Qi, S.; Guan, X.; Zhang, J.; Yu, D.; Yu, X.; Li, Q.; Yin, W.; Cheng, X.D.; Zhang, W.; Qin, J.J. Targeting E2 ubiquitin-conjugating enzyme UbcH5c by small molecule inhibitor suppresses pancreatic cancer growth and metastasis (2022), Mol. Cancer, 21, 70.
[Kiss 2023] Kiss, L.; Rhinesmith, T.; Luptak, J.; Dickson, C.F.; Weidenhausen, J.; Smyly, S.; Yang, J.C.; Maslen, S.L.; Sinning, I.; Neuhaus, D.; Clift, D.; James, L.C. Trim-Away ubiquitinates and degrades lysine-less and N-terminally acetylated substrates (2023), Nat. Commun., 14, 2160.
[Rodriguez Tirado 2024] Rodriguez Tirado, C.; Wang, C.; Li, X.; Deng, S.; Gonzalez, J.; Johnson, N.A.; Xu, Y.; Metang, L.A.; Sundar Rajan, M.; Yang, Y.; Yin, Y.; Hofstad, M.; Raj, G.V.; Zhang, S.; Lemoff, A.; He, W.; Fan, J.; Wang, Y.; Wang, T.; Mu, P. UBE2J1 is the E2 ubiquitin-conjugating enzyme regulating androgen receptor degradation and antiandrogen resistance (2024), Oncogene, 43, 265-280.
[Zheng 2020] Zheng, Y.W.; Gao, P.F.; Ma, M.Z.; Chen, Y.; Li, C.Y. Role of ubiquitin-conjugating enzyme E2T in the carcinogenesis and progression of pancreatic cancer (2020), Oncol. Lett., 20, 1462-1468.